Pathway: D-glycero-D-manno-heptose 7-phosphate biosynthesis
Organism: Serratia proteamaculans (strain 568)

Class: Carbohydrate biosynthesis

Sub-pathway: D-glycero-alpha-D-manno-heptose 7-phosphate and D-glycero-beta-D-manno-heptose 7-phosphate from sedoheptulose 7-phosphate
Step 1 of 1: Phosphoheptose isomerase, gene gmhA (Spro_0950), UniProt A8GAB6, EC 5.3.1.28
  2 D-sedoheptulose 7-phosphate = D-glycero-alpha-D-manno-heptose 7-phosphate + D-glycero-beta-D-manno-heptose 7-phosphate [RHEA:27489]
  Cofactors: Zn(2+)
  Location: Cytoplasm
  Evidence for the pathway: by sequence model
